CT1
Class: transporter
Family: GABA transporter subfamily
Genes: human SLC6A8; mouse Slc6a8; rat Slc6a8

Ligands:
1. ompenaclid (inhibitor, inhibition; pKd 5.5; human; PMID 40892912)